Organism: Arabidopsis thaliana
Assembly: Heterotetramer

Components:
ASK20 (SKP1-like protein 20, UniProt A8MQG7), 1 copy
myo-inositol hexakisphosphate (CHEBI:17401), 1 copy
zinc(2+) (CHEBI:29105), 3 copies
TIR1 (Protein TRANSPORT INHIBITOR RESPONSE 1, UniProt Q570C0), 1 copy
RBX1A (RING-box protein 1a, UniProt Q940X7), 1 copy
CUL1 (Cullin-1, UniProt Q94AH6), 1 copy

Ligands: indole-3-acetic acid (IAA) (CHEBI:16411)
EC: 2.3.2.27
Evidence: biological system reconstruction evidence based on inference from background scientific knowledge used in manual assertion (ECO:0005547)
References: PMID 17410169, PMID 21554755

Complex: SCF(TIR1) ubiquitin ligase complex, variant CUL1-RBX1A-ASK20
Complex Portal accession: CPX-1533
Also called: SCF-TIR1 ubiquitin-ligase complex; CRL1 complex; Cullin-RING Ligase 1 complex; Cullin-RING ubiquitin Ligase 1 complex; Cullin-Really Interesting New Gene E3 Ligase 1; Cullin-RING E3 ubiquitin ligase 1

SCF-TIR1 is a member of the SCF (Skp1-Cullin-F-box) E3 ubiquitin ligase family, which catalyse the last step of ubiquitination cascade, promoting transfer of ubiquitin from an E2 enzyme to form a covalent bond with a substrate lysine. It perceives auxin signal and degrades Aux/IAA transcription repressors.

Properties: CUL1 is elongated and functions as a scaffold in the complex. ASK20 binds to the N-terminal region of CUL1 and acts as an adapter recruiting the F-box protein TIR1 which binds to indole-3-acetic acid (IAA) and the substrate, Aux/IAA transcription repressors. RBX1A binds to the C-terminal cullin-homology domain of CUL1 and recruits E2 enzyme. The leucine-rich repeat domain of TIR1 contains an inositol hexakisphosphate co-factor and recognizes auxin and the Aux/IAA polypeptide substrate through a single surface pocket. Anchored to the base of the TIR1 pocket, auxin binds to a partially promiscuous site. Docked on top of auxin, the Aux/IAA substrate peptide occupies the rest of the TIR1 pocket and completely encloses the hormone-binding site. By filling in a hydrophobic cavity at the protein interface, auxin enhances the TIR1-substrate interactions by acting as a molecular glue.

Gene Ontology: response to auxin (GO:0009733); SCF ubiquitin ligase complex (GO:0019005); auxin-activated signaling pathway (GO:0009734)